# [acyl-carrier-protein] S-acetyltransferase
EC 2.3.1.38
Class: Transferases > Acyltransferases > Transferring groups other than aminoacyl groups
Systematic name: acetyl-CoA:[acyl-carrier protein] S-acetyltransferase
Also called: acetyl coenzyme A-acyl-carrier-protein transacylase; [acyl-carrier-protein]-acetyltransferase; [ACP]-acetyltransferase; acetyl-CoA:[acyl-carrier-protein] S-acetyltransferase

Reaction:
acetyl-CoA + an [acyl-carrier protein] = CoA + an acetyl-[acyl-carrier protein]

Reactions in KEGG:
Acetyl-CoA + Acyl-carrier protein <=> CoA + Acetyl-[acyl-carrier protein] (R01624)

Substrates:
acetyl-CoA; [acyl-carrier protein]

Products:
CoA; acetyl-[acyl-carrier protein]

Comment:
This enzyme, along with EC 2.3.1.39, [acyl-carrier-protein] S-malonyltransferase, is essential for the initiation of fatty-acid biosynthesis in bacteria. The substrate acetyl-CoA protects the enzyme against inhibition by N-ethylmaleimide or iodoacetamide [4]. This is one of the activities associated with beta-ketoacyl-[acyl-carrier-protein] synthase III (EC 2.3.1.180) [5].

History:
EC 2.3.1.38 created 1972, modified 2006

References:
Prescott DJ and Vagelos PR. Acyl carrier protein. Adv Enzymol Relat Areas Mol Biol 36:269-311 (1972) PMID:4561013
Vance DE et al. Purification and properties of the fatty acid synthetase from Mycobacterium phlei. J Biol Chem 248:2303-9 (1973) PMID:4698221
Williamson IP and Wakil SJ. Studies on the mechanism of fatty acid synthesis. XVII. Preparation and general properties of acetyl coenzyme A and malonyl coenzyme A-acyl carrier protein transacylases. J Biol Chem 241:2326-32 (1966) PMID:5330116
Lowe PN and Rhodes S. Purification and characterization of [acyl-carrier-protein] acetyltransferase from Escherichia coli. Biochem J 250:789-96 (1988) PMID:3291856
Tsay JT et al. Isolation and characterization of the beta-ketoacyl-acyl carrier protein synthase III gene (fabH) from Escherichia coli K-12. J Biol Chem 267:6807-14 (1992) PMID:1551888
Rangan VS and Smith S. Alteration of the substrate specificity of the malonyl-CoA/acetyl-CoA:acyl carrier protein S-acyltransferase domain of the multifunctional fatty acid synthase by mutation of a single arginine residue. J Biol Chem 272:11975-8 (1997) PMID:9115261
